gpdh-2, Protein GPDH-2 (Caenorhabditis elegans)
===============================================

Lipid-related gene in the LIPID MAPS Proteome Database (LMP008192). Gene ID 176399. UniProt Q7JMU1, P34517, A7LPE5.

Synonyms: CELE_K11H3.1
Catalytic Activity: sn-glycerol 3-phosphate + NAD(+) = glycerone phosphate + NADH.
Similarity: Belongs to the NAD-dependent glycerol-3-phosphate dehydrogenase family.
GO function: glycerol-3-phosphate dehydrogenase activity (ISS); glycerol-3-phosphate dehydrogenase [NAD+] activity (IEA); NAD binding (IEA)
GO process: carbohydrate metabolic process (IEA); glycerol-3-phosphate catabolic process (IEA); hyperosmotic response (IGI); intracellular accumulation of glycerol (IGI)
GO component: glycerol-3-phosphate dehydrogenase complex (IEA)
Domains: 6-phosphogluconate dehydrogenase, C-terminal-like; Dehydrogenase, multihelical; Glycerol-3-phosphate dehydrogenase, NAD-dependent; Glycerol-3-phosphate dehydrogenase, NAD-dependent, C-terminal; Glycerol-3-phosphate dehydrogenase, NAD-dependent, N-terminal; Glycerol-3-phosphate dehydrogenase, NAD-dependent, eukaryotic; NAD(P)-binding domain